Organism: Salmonella enteritidis PT4 (strain P125109)

Member: Chitooligosaccharide deacetylase, gene chbG (SEN1726), UniProt B5QWH6, EC 3.5.1.105
  N,N'-diacetylchitobiose + H2O = N-acetyl-beta-D-glucosaminyl-(1->4)-D-glucosamine + acetate [RHEA:27469]
  diacetylchitobiose-6'-phosphate + H2O = N'-monoacetylchitobiose-6'-phosphate + acetate [RHEA:35083]
  Cofactors: Mg(2+)
  Location: Cytoplasm
  Function: Involved in the degradation of chitin. ChbG is essential for growth on the acetylated chitooligosaccharides chitobiose and chitotriose but is dispensable for growth on cellobiose and chitosan dimer, the deacetylated form of chitobiose. Deacetylation of chitobiose-6-P and chitotriose-6-P is necessary for both the activation of the chb promoter by the regulatory protein ChbR and the hydrolysis of phosphorylated beta-glucosides by the phospho-beta-glucosidase ChbF. Catalyzes the removal of only one acetyl group from chitobiose-6-P to yield monoacetylchitobiose-6-P, the inducer of ChbR and the substrate of ChbF.
  Evidence for the pathway: by sequence model

Pathway: chitin degradation (glycan degradation) in Salmonella enteritidis PT4 (strain P125109).
